MNXR194761: molybdenum cofactor cytidylyltransferase

Reaction: CMP + MocA = Enzyme-ligand complex
Not balanced or not checked.
Compounds:
- CMP (MNXM1103302; chebi:60377), C9H12N3O8P, charge -2, SMILES NC1=NC(=O)N([C@@H]2O[C@H](COP(=O)([O-])[O-])[C@@H](O)[C@H]2O)C=C1
- MocA (MNXM1137190; sabiorkM:31421)
- Enzyme-ligand complex (MNXM162296; sabiorkM:29030)
EC numbers: 2.7.7.76 (molybdenum cofactor cytidylyltransferase)

The same reaction in each source database:
- SABIO-RK 15299: CMP + MocA = Enzyme-ligand complex
